coenzyme ferredoxin 420-2 (oxidized) (cpd15866) in ModelSEED biochemistry

formula C29H32N5O18P, charge -4, mass 769.0

BiGG f420_2

Formed in:
- H2O + coenzyme F390 (adenosine) <=> AMP + H+ + coenzyme ferredoxin 420-2 (oxidized) (rxn10464)
- H2O + coenzyme F390 (guanosine) <=> H+ + GMP + coenzyme ferredoxin 420-2 (oxidized) (rxn10465)
- 1.8 H+ [inside] + coenzyme ferredoxin 420-2 (reduced) [inside] + methanophenazine (oxidized) [inside] <=> 1.8 H+ [outside] + coenzyme ferredoxin 420-2 (oxidized) [inside] + methanophenazine (reduced) [inside] (rxn10513)
- O2 + 2 coenzyme ferredoxin 420-2 (reduced) <=> 2 H2O + 2 coenzyme ferredoxin 420-2 (oxidized) (rxn10514)
- coenzyme ferredoxin 420-2 (reduced) + methenyl-tetrahydrosarcinapterin <=> H+ + coenzyme ferredoxin 420-2 (oxidized) + N5,N10-methylene-5,6,7,8-tetrahydromethanopterin (rxn10515)
- coenzyme ferredoxin 420-2 (reduced) + N5,N10-methylene-5,6,7,8-tetrahydromethanopterin <=> coenzyme ferredoxin 420-2 (oxidized) + N5-methyl-tetrahydrosarcinapterin (rxn10516)
- L-Glutamate + GTP + coenzyme ferredoxin 420-1 <=> Phosphate + GDP + H+ + coenzyme ferredoxin 420-2 (oxidized) (rxn10526)
- 2-Oxoglutarate + L-Glutamine + coenzyme ferredoxin 420-2 (reduced) <=> 2 L-Glutamate + coenzyme ferredoxin 420-2 (oxidized) (rxn10535)
- 7,8-Dihydromethanopterin + coenzyme ferredoxin 420-2 (reduced) <=> H4MPT + coenzyme ferredoxin 420-2 (oxidized) (rxn10540)
- 7,8-dihydropterin-6-ylmethyl-4-(B-D-ribofuranosyl) aminobenzene 5'-phosphate + coenzyme ferredoxin 420-2 (reduced) <=> 7,8-dihydropterin-6-ylmethyl-1-(4-aminophenyl)-1-deoxy-D-ribitol 5'-phosphate + coenzyme ferredoxin 420-2 (oxidized) (rxn10552)
Consumed in:
- ATP + coenzyme ferredoxin 420-2 (oxidized) <=> PPi + coenzyme F390 (adenosine) (rxn10466)
- GTP + coenzyme ferredoxin 420-2 (oxidized) <=> PPi + coenzyme F390 (guanosine) (rxn10467)
- S-Dihydroorotate + coenzyme ferredoxin 420-2 (oxidized) <=> Orotate + coenzyme ferredoxin 420-2 (reduced) (rxn10489)
- NADPH + H+ + coenzyme ferredoxin 420-2 (oxidized) <=> NADP + coenzyme ferredoxin 420-2 (reduced) (rxn10518)
- H2 + coenzyme ferredoxin 420-2 (oxidized) <=> coenzyme ferredoxin 420-2 (reduced) (rxn10519)
- D-glucose-6-phosphate + coenzyme ferredoxin 420-2 (oxidized) <=> 6-phospho-D-glucono-1-5-lactone + coenzyme ferredoxin 420-2 (reduced) (rxn10524)
- L-Glutamate + GTP + coenzyme ferredoxin 420-2 (oxidized) <=> Phosphate + GDP + H+ + coenzyme ferredoxin 420-3 (rxn10527)
- NADH + H+ + Isopentenyldiphosphate + coenzyme ferredoxin 420-2 (oxidized) <=> NAD + DMAPP + coenzyme ferredoxin 420-2 (reduced) (rxn10564)
- NADPH + H+ + Isopentenyldiphosphate + coenzyme ferredoxin 420-2 (oxidized) <=> NADP + DMAPP + coenzyme ferredoxin 420-2 (reduced) (rxn10565)
- 2 H+ + coenzyme ferredoxin 420-2 (oxidized) <=> coenzyme ferredoxin 420-2 (reduced) (rxn13767)